Zhx2: innate immunity interactions
Curated in InnateDB. Organism: Mus musculus.

- Zhx2 interacts with Rel (physical association; Zhx2 dna). chromatin immunoprecipitation assays, macrophage, bone marrow, PMID 19270711